Pathway figure: Warburg's theory that cancer cells depend on aerobic glycolysis led to the assumption that OXPHOS is downregulated in cancer
Paper: Targeting STAT3 and oxidative phosphorylation in oncogene-addicted tumors. Matilda Lee, et al. Redox Biol. 2019 Jul;25:101073. PMC6859582, F1
Candidate Homo sapiens genes, from OCR of the figure and alias matching: NDUFA13, MAPK1, MAPK14, MAPK3, MAPK8, MAPK11, MAPK9, MAPK10, MAPK13, MAPK12, STAT1, STAT2, STAT3, STAT4, STAT5A, STAT5B, STAT6

Caption: Warburg's theory that cancer cells depend on aerobic glycolysis led to the assumption that OXPHOS is downregulated in cancer. Increasing evidence demonstrates that certain cancers are reliant on OXPHOS for energy production. Oncogene addicted tumors are typically sensitive to primary pathway tyrosine kinase inhibitor therapy. After prolonged treatment, differentiated cancer cells are eliminated, however a subpopulation of malignant cells, the cancer stem cells, persist. Upregulation of STAT3 occurs via both canonical and non-canonical pathways. In the non-canonical pathway, serine727-phosphorylation (P-S727) of STAT3 is signaled via the MAP kinase (MAPK). P-S727-STAT3 activates mitochondrial STAT3 (mSTAT3), while GRIM-19 imports STAT3 into the mitochondria. The upregulation of mitochondrial STAT3 increases mitochondrial complex I and II activity, and therefore OXPHOS. The upregulation of mitochondrial STAT3 and OXPHOS are resistance mechanisms to TKI therapy, evident in work studying the metabolic reprogramming of persistent cancer stem cells. Treating oncogene addicted tumors with both primary pathway TKIs and OXPHOS inhibitors may therefore reverse resistance. P-Y705: Tyrosine705-phosphorylation.
